# fumarylacetoacetase
KEGG ortholog K01555
Symbol: FAH, fahA
EC: 3.7.1.2

## Reactions catalysed
Acetoacetate + Fumarate <=> 4-Fumarylacetoacetate + H2O (R01364)

## Pathways
Tyrosine metabolism (map00350)
Styrene degradation (map00643)
Metabolic pathways (map01100)
Microbial metabolism in diverse environments (map01120)

## Modules
Tyrosine degradation, tyrosine => homogentisate (M00044)

## Diseases
Tyrosinemia (H00165)

## Functional classification
KEGG Orthology (KO) > Brite Hierarchies > Protein families: signaling and cellular processes > Exosome
Enzymes > 3. Hydrolases > 3.7  Acting on carbon-carbon bonds > 3.7.1  In ketonic substances > 3.7.1.2  fumarylacetoacetase
Exosome > Exosomal proteins > Exosomal proteins of other body fluids (saliva and urine)

## Genes in model organisms
Homo sapiens (human): FAH
Mus musculus (house mouse): Fah
Drosophila melanogaster (fruit fly): Faa
Caenorhabditis elegans (nematode): fah-1
Arabidopsis thaliana (thale cress): AT1G12050
Rattus norvegicus (rat): Fah
Danio rerio (zebrafish): fah
Oryza sativa japonica (Japanese rice): 4328618
Pseudomonas aeruginosa PAO1: fahA

## Cross-references
GO: 0004334

## References
Fernandez-Canon JM and Penalva MA. Characterization of a fungal maleylacetoacetate isomerase gene and identification of its human homologue. J Biol Chem 273:329-37 (1998) PMID:9417084
